# DnaJ like chaperone protein
KEGG ortholog K05801
Symbol: djlA

Genes in model organisms
  Escherichia coli K-12 MG1655: djlA
  Pseudomonas aeruginosa PAO1: PA0598
